Category: Torsin
Organism: Homo sapiens
Source: UniProt family, subfamily

Members (5):
- TOR1A, TOR1B, TOR2A, TOR3A, TOR4A